Kinetic measurements of one enzymatic reaction
Homo sapiens: alcohol dehydrogenase (EC 1.1.1.1), ADH5 (P11766). Source: Hydrophobic anion activation of human liver chi chi alcohol dehydrogenase (PMID 2043614).
  - forward direction; tissue liver; cofactor Zn2+; rate law Michaelis-Menten; pH 10, 25 °C; kcat/Km(Prenol) 366.7 M^-1 s^-1, kcat 5.333 s^-1, Km(Prenol) 0.0146 M, concentration(NAD+) 0.0025 M

Reaction: NAD+ + Prenol <-> NADH + H+ + 3-Methylbut-2-enal (SABIO-RK)